Aspartyl-tRNA synthetase, cytoplasmic (gene DARS, UniProt Q3SYZ4, BMDBP00564)

Organism: Bos taurus
Type: enzyme
EC: 6.1.1.12
General function: Translation, ribosomal structure and biogenesis
Specific function: Catalyzes the specific attachment of an amino acid to its cognate tRNA in a 2 step reaction: the amino acid (AA) is first activated by ATP to form AA-AMP and then transferred to the acceptor end of the tRNA.

Associated metabolites
L-Aspartic acid

Pathways
Aspartate Metabolism (SMP0087165); Protein Synthesis: Aspartic Acid (SMP0119386)